C8x-C8y:*-O2a:C8x+C8x-C8x+C8y; C8x-C8y:*-O2a:C8x+C8y-C8y+C8y
KEGG reaction class RC02253 (atom-type changes at the reaction centre, the different atoms and the matched atoms)

## Substrate-product pairs
* Dictamnine / Skimmianine

## Reactions
* Dictamnine <=> Skimmianine (R08476)

## Pathways
* Biosynthesis of various alkaloids (rn00996)
